Organism: Staphylococcus aureus (strain MW2)

Sub-pathway: L-histidine from 5-phospho-alpha-D-ribose 1-diphosphate
Step 1 of 9: ATP phosphoribosyltransferase, gene hisG (MW2598), UniProt P64350, EC 2.4.2.17
  1-(5-phospho-beta-D-ribosyl)-ATP + diphosphate = 5-phospho-alpha-D-ribose 1-diphosphate + ATP [RHEA:18473]
  Location: Cytoplasm
Step 1 of 9: ATP phosphoribosyltransferase regulatory subunit, gene hisZ (MW2599), UniProt P64381
  Location: Cytoplasm
  Function: Required for the first step of histidine biosynthesis. May allow the feedback regulation of ATP phosphoribosyltransferase activity by histidine (By similarity).
Step 2 of 9: Histidine biosynthesis bifunctional protein HisIE, gene hisI (MW2591), UniProt Q8NUI4, EC 3.5.4.19, 3.6.1.31
  1-(5-phospho-beta-D-ribosyl)-ATP + H2O = 1-(5-phospho-beta-D-ribosyl)-5'-AMP + diphosphate + H(+) [RHEA:22828]
  1-(5-phospho-beta-D-ribosyl)-5'-AMP + H2O = 1-(5-phospho-beta-D-ribosyl)-5-[(5-phospho-beta-D-ribosylamino)methylideneamino]imidazole-4-carboxamide [RHEA:20049]
  Location: Cytoplasm
  Evidence for the pathway: by sequence model
Step 3 of 9: Histidine biosynthesis bifunctional protein HisIE, gene hisI (MW2591), UniProt Q8NUI4, EC 3.5.4.19, 3.6.1.31
  1-(5-phospho-beta-D-ribosyl)-ATP + H2O = 1-(5-phospho-beta-D-ribosyl)-5'-AMP + diphosphate + H(+) [RHEA:22828]
  1-(5-phospho-beta-D-ribosyl)-5'-AMP + H2O = 1-(5-phospho-beta-D-ribosyl)-5-[(5-phospho-beta-D-ribosylamino)methylideneamino]imidazole-4-carboxamide [RHEA:20049]
  Location: Cytoplasm
  Evidence for the pathway: by sequence model
Step 4 of 9: 1-(5-phosphoribosyl)-5-[(5-phosphoribosylamino)methylideneamino] imidazole-4-carboxamide isomerase, gene hisA (MW2593), UniProt Q8NUI2, EC 5.3.1.16
  1-(5-phospho-beta-D-ribosyl)-5-[(5-phospho-beta-D-ribosylamino)methylideneamino]imidazole-4-carboxamide = 5-[(5-phospho-1-deoxy-D-ribulos-1-ylimino)methylamino]-1-(5-phospho-beta-D-ribosyl)imidazole-4-carboxamide [RHEA:15469]
  Location: Cytoplasm
  Evidence for the pathway: by sequence model
Step 5 of 9: Imidazole glycerol phosphate synthase subunit HisF, gene hisF (MW2592), UniProt Q8NUI3, EC 4.3.2.10
  5-[(5-phospho-1-deoxy-D-ribulos-1-ylimino)methylamino]-1-(5-phospho-beta-D-ribosyl)imidazole-4-carboxamide + L-glutamine = D-erythro-1-(imidazol-4-yl)glycerol 3-phosphate + 5-amino-1-(5-phospho-beta-D-ribosyl)imidazole-4-carboxamide + L-glutamate + H(+) [RHEA:24793]
  Location: Cytoplasm
  Function: IGPS catalyzes the conversion of PRFAR and glutamine to IGP, AICAR and glutamate. The HisF subunit catalyzes the cyclization activity that produces IGP and AICAR from PRFAR using the ammonia provided by the HisH subunit.
  Evidence for the pathway: by sequence model
Step 5 of 9: Imidazole glycerol phosphate synthase subunit HisH, gene hisH (MW2594), UniProt P64365, EC 4.3.2.10, 3.5.1.2
  5-[(5-phospho-1-deoxy-D-ribulos-1-ylimino)methylamino]-1-(5-phospho-beta-D-ribosyl)imidazole-4-carboxamide + L-glutamine = D-erythro-1-(imidazol-4-yl)glycerol 3-phosphate + 5-amino-1-(5-phospho-beta-D-ribosyl)imidazole-4-carboxamide + L-glutamate + H(+) [RHEA:24793]
  L-glutamine + H2O = L-glutamate + NH4(+) [RHEA:15889]
  Location: Cytoplasm
  Evidence for the pathway: by sequence model
Step 6 of 9: Imidazoleglycerol-phosphate dehydratase, gene hisB (MW2595), UniProt P64374, EC 4.2.1.19
  D-erythro-1-(imidazol-4-yl)glycerol 3-phosphate = 3-(imidazol-4-yl)-2-oxopropyl phosphate + H2O [RHEA:11040]
  Location: Cytoplasm
  Evidence for the pathway: by sequence model
Step 7 of 9: Histidinol-phosphate aminotransferase, gene hisC (MW0686), UniProt Q8NXN3, EC 2.6.1.9
  L-histidinol phosphate + 2-oxoglutarate = 3-(imidazol-4-yl)-2-oxopropyl phosphate + L-glutamate [RHEA:23744]
  Cofactors: pyridoxal 5'-phosphate
  Evidence for the pathway: by sequence model
Step 9 of 9: Histidinol dehydrogenase, gene hisD (MW2597), UniProt P63954, EC 1.1.1.23
  L-histidinol + 2 NAD(+) + H2O = L-histidine + 2 NADH + 3 H(+) [RHEA:20641]
  Cofactors: Zn(2+)
  Function: Catalyzes the sequential NAD-dependent oxidations of L-histidinol to L-histidinaldehyde and then to L-histidine.
  Evidence for the pathway: by sequence model

Pathway: L-histidine biosynthesis (amino-acid biosynthesis) in Staphylococcus aureus (strain MW2).
